MNXR163321: Dagpf204160tg

Reaction: Diacylglycerol(plasmodium,C20:4,C16:0) (MNXM1092783) [side 1] = Diacylglycerol(plasmodium,C20:4,C16:0) (MNXM1092783) [side 2]
Mass and charge balanced. Transport between compartments.
Compounds:
- Diacylglycerol(plasmodium,C20:4,C16:0) (MNXM1092783; biggM:dag_pf_20_4_16_0)

The same reaction in each source database:
- BiGG dag_pf_20_4_16_0tg (Dagpf204160tg): Diacylglycerol(plasmodium,C20:4,C16:0) [Golgi] = Diacylglycerol(plasmodium,C20:4,C16:0) [cytosol]
